MicroRNA-146a suppresses ROCK1 allowing hyperphosphorylation of tau in Alzheimer’s disease
MicroRNA-146a suppresses ROCK1 allowing hyperphosphorylation of tau in Alzheimer’s disease. Gang Wang, et al. Sci Rep. 2016;6:26697. PMC4879631, F5

Normal cell signaling (such as by NF-κB) stimulates the generation of the primary microRNA-146a (miR-146a) transcript that is produced in the nucleus aspre-microRNA-146a (Pre-miR-146a), which is then shuttled into the cytoplasm and further processed. MiR-146a binds to complimentary sequences in the 3′ untranslated region (UTR) of its target mRNA transcript of ROCK1. This results in translational repression of ROCK1 protein. Tau phosphorylation (p-Tau) and dephosphorylation are maintained in a dynamic balance for normal cell functions. Protein kinases (such as GSK3 etc) phosphorylate tau, while phosphorylated PTEN (p-PTEN) dephosphorylates tau. The levels of p-PTEN are regulated by the levels of ROCK1 protein, indicating that ROCK1 plays an important role in tau phosphorylation. In AD (red pathway at right) neuronal cells produce more miR-146a that decreases the levels of ROCK1 protein and reduces the levels of p-PTEN, impeding tau dephosphorylation. Thus, p-tau accumulates in neurons to form neurofibrillary tangles (NFT), finally leadingto neuronal death in AD. Treatment with antagomir neutralizes miR-146a (green box) restoring ROCK1 protein levels and facilitating appropriate PTEN phosphorylation and tau dephosphorylation.
